MNXR133268: protein-tyrosine-phosphatase

Reaction: 4-Chlorophenyl phosphate + H2O = 4-chlorophenol + phosphate
Mass and charge balanced.
Compounds:
- 4-Chlorophenyl phosphate (MNXM166339; sabiorkM:21250), C6H4ClO4P, charge -2, SMILES O=P([O-])([O-])OC1=CC=C(Cl)C=C1
- H2O (WATER; mnx:WATER), H2O, charge 0, SMILES [H]O[H]
- 4-chlorophenol (MNXM4999; chebi:28078), C6H5ClO, charge 0, SMILES OC1=CC=C(Cl)C=C1
- phosphate (MNXM9; chebi:43474), HO4P, charge -2, SMILES [H]OP(=O)([O-])[O-]
EC numbers: 3.1.3.48 (protein-tyrosine-phosphatase)

The same reaction in each source database:
- SABIO-RK 7194: H2O + 4-Chlorophenyl phosphate = Phosphate + 4-Chlorophenol
